A KEGG ortholog group

Pathways:
  Collecting duct acid secretion (map04966)

Functional classification:
  KEGG Orthology (KO) > Brite Hierarchies > Protein families: signaling and cellular processes > Transporters
  Transporters > Solute carrier family (SLC) > SLC12: Electroneutral cation-coupled Cl cotransporter

The ortholog described above: solute carrier family 12 (potassium/chloride transporter), member 7
KEGG ortholog K13627
Symbol: SLC12A7, KCC4

Genes in model organisms:
  Homo sapiens (human): SLC12A7
  Mus musculus (house mouse): Slc12a7
  Rattus norvegicus (rat): Slc12a7
  Danio rerio (zebrafish): slc12a7a, slc12a7b

Cross-references:
  GO: 0015379
  TC: 2.A.30.1.16

References:
  Mount DB et al. Cloning and characterization of KCC3 and KCC4, new members of the cation-chloride cotransporter gene family. J Biol Chem 274:16355-62 (1999) doi:10.1074/jbc.274.23.16355
  Hebert SC et al. Molecular physiology of cation-coupled Cl- cotransport: the SLC12 family. Pflugers Arch 447:580-93 (2004) doi:10.1007/s00424-003-1066-3
